Possible Mus musculus genes, matched automatically to the figure's text: Dhx58, Irf3, Irf7

Caption: Involvement of RIP1 in the Major Antiviral Innate Immune Signaling Pathways Affecting Baculovirus Transgene ExpressionAccording to the KEGG pathway database and several reports,, , RIP1 is upstream of TBK1 and a common mediator of the TLR-, RIG-I-, and cytosolic DNA-sensing receptor signaling pathways. It is not known whether RIP1 is involved in the NOD signaling pathway. Knockdown of NOD signaling pathway genes also increases baculovirus transgene expression (this study). In previous studies, the innate immune response-related cytosolic DNA-sensing receptor, RLR, and TLR3 were responsive to baculovirus transduction in mammalian cells. RIP1 also plays roles in regulation of the cytosolic DNA-sensing, RLR, and TLR3 pathways. Silencing of RIP1 blocks the activation of downstream mediators (TBK1 and IRF3/7) and affects the expression of interferons and cytokines (IFN-β and IL-6 in this study), which consequently enhances baculovirus transgene expression. Furthermore, silencing of each component (; #1) in these pathways also enhanced baculoviral transgene expression, demonstrating the importance of these receptors in viral transgene regulation. Moreover, silencing of RIP1 did not have severe effects on cell viability, making it a promising candidate in applications of baculovirus transgene expression. #1, target genes, listed in ; #2, target genes, not listed in ; #3, innate immunity genes without available shRNA clones in the screening; a, see Abe and Matsuura and Ma and He; b, see Ono et al. and Barber; c, see Chen et al. and Hiscott.
Paper: Global Screening of Antiviral Genes that Suppress Baculovirus Transgene Expression in Mammalian Cells. Chia-Hung Wang, et al. Mol Ther Methods Clin Dev. 2017 Sep 15;6:194-206. PMC5554962, F9
Pathway figure: Global Screening of Antiviral Genes that Suppress Baculovirus Transgene Expression in Mammalian Cells.
